Organism: Homo sapiens
Source: CollecTRI2
Regulator class: candidate transcription cofactor
Content: signed links from curated resources and from text mining of abstracts (ExTRI2); counts in brackets are statements of an increase or a decrease

Activated targets (1):
- NR5A1 (nuclear receptor subfamily 5 group A member 1): ExTRI2; PMID 21364888

Regulator: NSMCE3 (NSE3 component of SMC5/6 complex)
